Curated chemical-gene interactions, Comparative Toxicogenomics Database
Organism: Oncorhynchus mykiss

The compound results in increased activity of protein:
- CAT (PMID 19651203)

Compound: Sodium Selenite (MeSH D018038)
